Schematic diagram depicting VdCmr1-dependent DHN melanogenesis in V
Transcription factor VdCmr1 is required for pigment production, protection from UV irradiation, and regulates expression of melanin biosynthetic genes in Verticillium dahliae. Yonglin Wang, et al. Microbiology. 2018 Apr;164(4):685-696. PMC5982140, F6

Schematic diagram depicting VdCmr1-dependent DHN melanogenesis in V. dahliae. Key proteins involving the DHN melanogenesis pathway are depicted from the initial acetyl-CoA or malonyl-CoA precursors through production of DHN melanin []. The Ssk2-Pbs2-Hog1 signalling cascade is a regulator of melanin biosynthesis in V. dahliae []. The transcription factor VdMcm1 and the polyketide chain shortening enzyme Vayg1 also modulate DHN melanogenesis. Our work identified several key genes that contribute to DHN melanin biosynthesis and that are regulated by VdCmr1. Some of these genes are found within the cluster enriched in DHN melanin biosynthetic genes within the V. dahliae genome. The non-melanin synthesis-related genes, up or downregulated during microsclerotial development [], are regulated by VdCmr1 as demonstrated in this study; these genes VDAG_03079 (catalase) and VDAG_08741 VDECH (endochitinase, VDAG_08741) also reside outside of the gene cluster enriched in melanin biosynthetic genes. aVDAG_03665 may catalyse both T4HN and T3HN reductase steps based upon the strong homology of VDAG_03665 to the THR1 protein of Colletotrichum lagenarium, which can catalyse both T4HN and T3HN reductase steps [].
